Drug: Quipazine maleate (USAN)
KEGG drug D05685

Properties:
* Formula: C13H15N3. C4H4O4
* Exact mass: 329.1376
* Mol weight: 329.35

Efficacy:
* Antidepressant, Oxytocic, Serotonin 5-HT3 receptor agonist

Pathways of the targets:
* Serotonergic synapse (hsa04726)

Classification:
* Target-based classification of drugs > Ion channels > Ligand-gated ion channels > Serotonin > HTR3

Cross-references:
* CAS: 5786-68-5
* PubChem: 47207346
* LigandBox: D05685
* J-GLOBAL: J220.026K
